CSN9 (SGD:S000002586)
GO-CAM causal activity model. Organism: Saccharomyces cerevisiae S288C.

Annotated activities:
- CSN9 acts in cellular response to pheromone (part of conjugation with cellular fusion) [PMID 12446563]
- CSN9 has no recorded molecular function [GO_REF:0000015]
- CSN9 acts in protein deneddylation [PMID 12446563]
Other statements:
- CSN9 (part of COP9 signalosome) [PMID 12446563]